Reaction: 1-octadecanoyl-2-5,8,11,14-eicosatetraenoyl-sn-glycerol-3-phosphate (MNXM1093550) + ethanolamine (MNXM218) = Phosphatidylethanolamine(18:0/20:4(5Z,8Z,11Z,14Z)) (MNXM1093872) + H2O (WATER)
Not balanced or not checked.
Compounds:
- 1-octadecanoyl-2-5,8,11,14-eicosatetraenoyl-sn-glycerol-3-phosphate (MNXM1093550; biggM:pa180204n6)
- ethanolamine (MNXM218; chebi:57603), C2H8NO, charge 1, SMILES [NH3+]CCO
- Phosphatidylethanolamine(18:0/20:4(5Z,8Z,11Z,14Z)) (MNXM1093872; biggM:pe180204n6)
- H2O (WATER; mnx:WATER), H2O, charge 0, SMILES [H]O[H]

The same reaction in each source database:
- BiGG: Ethanolamine + H+ + 1-octadecanoyl-2-5,8,11,14-eicosatetraenoyl-sn-glycerol-3-phosphate = H2O H2O + Phosphatidylethanolamine(18:0/20:4(5Z,8Z,11Z,14Z))

Names: Phospholipase D (18:0/20:4(5Z,8Z,11Z,14Z)) (phosphatidylethanolamine)

Source identifiers: BiGG PLDPE_STC_ARA_c
MetaNetX MNXR162258
